Compound: 5-Oxoavermectin ''1b'' aglycone
KEGG compound C11962

[Properties]
Formula: C33H44O8
Exact mass: 568.3036
Mol weight: 568.70

[Reactions]
6,8a-Seco-6,8a-deoxy-5-oxoavermectin ''1b'' aglycone + NADPH + Oxygen <=> 5-Oxoavermectin ''1b'' aglycone + NADP+ + H2O (R06470, EC 1.14.-.-)
5-Oxoavermectin ''1b'' aglycone + NADPH + H+ <=> Avermectin B1b aglycone + NADP+ (R06475)

[Pathways]
Biosynthesis of 12-, 14- and 16-membered macrolides (map00522)
Metabolic pathways (map01100)
Biosynthesis of secondary metabolites (map01110)

[Modules]
Avermectin biosynthesis, 2-methylbutanoyl-CoA/isobutyryl-CoA => 6,8a-Seco-6,8a-deoxy-5-oxoavermectin 1a/1b aglycone => avermectin A1a/B1a/A1b/B1b (M00777)

[Classification]
Lipids > PK  Polyketides > PK04 Macrolides and lactone polyketides

[Cross-references]
PubChem: 14123
NIKKAJI: J2.778.602B
